# RTN3
Organism: Homo sapiens
Protein name: Reticulon-3

Receptors in cell-cell communication lists:
RTN4R (Reticulon-4 receptor): listed by ConnectomeDB2025; inferred from the human pair; PMID 17189258